mycophenolate + UDP-alpha-D-glucuronate = mycophenolate 7-O-beta-D-glucuronide + UDP + H(+)
Rhea reaction RHEA:63704

Left side:
- mycophenolate: CHEBI:62932; formula C17H19O6, charge -1; SMILES COc1c(C)c2c(c(O)c1C/C=C(\C)CCC(=O)[O-])C(=O)OC2
- UDP-alpha-D-glucuronate [UDP-α-D-glucuronate(3−)]: CHEBI:58052; formula C15H19N2O18P2, charge -3; SMILES O=C([O-])[C@H]1O[C@H](OP(=O)([O-])OP(=O)([O-])OC[C@H]2O[C@@H](n3ccc(=O)[nH]c3=O)[C@H](O)[C@@H]2O)[C@H](O)[C@@H](O)[C@@H]1O
Right side:
- mycophenolate 7-O-beta-D-glucuronide [mycophenolate 7-O-β-D-glucuronide(2−)]: CHEBI:149486; formula C23H26O12, charge -2; SMILES COc1c(C)c2c(c(O[C@@H]3O[C@H](C(=O)[O-])[C@@H](O)[C@H](O)[C@H]3O)c1C/C=C(\C)CCC(=O)[O-])C(=O)OC2
- UDP [UDP(3−)]: CHEBI:58223; formula C9H11N2O12P2, charge -3; SMILES O=c1ccn([C@@H]2O[C@H](COP(=O)([O-])OP(=O)([O-])[O-])[C@@H](O)[C@H]2O)c(=O)[nH]1
- H(+) [hydron]: CHEBI:15378; formula H, charge 1; SMILES [H+]
Reaction SMILES (left to right): COC1=C(C)C2=C(C(=O)OC2)C(O)=C1C/C=C(\C)CCC(=O)[O-].O=C1C=CN([C@@H]2O[C@H](COP(=O)([O-])OP(=O)([O-])O[C@H]3O[C@H](C(=O)[O-])[C@@H](O)[C@H](O)[C@H]3O)[C@@H](O)[C@H]2O)C(=O)N1>>COC1=C(C)C2=C(C(=O)OC2)C(O[C@@H]2O[C@H](C(=O)[O-])[C@@H](O)[C@H](O)[C@H]2O)=C1C/C=C(\C)CCC(=O)[O-].O=C1C=CN([C@@H]2O[C@H](COP(=O)([O-])OP(=O)([O-])[O-])[C@@H](O)[C@H]2O)C(=O)N1.[H+]
Status: approved, chemically balanced.
Gene Ontology function: GO:0015020 glucuronosyltransferase activity
Cross-references: MetaCyc RXN-13608
Specific form of: alcohol glucuronate acceptor + UDP-alpha-D-glucuronate = a beta-D-glucuronoside + UDP + H(+) (RHEA:63692)

Enzymes curated in Swiss-Prot (7 proteins, 3 organisms):
- Homo sapiens (Human): UGT1A9, UDP-glucuronosyltransferase 1A9 (O60656; physiological direction left-to-right; experimental; PMID:15470161, PMID:18004212); UGT1A7, UDP-glucuronosyltransferase 1A7 (Q9HAW7; physiological direction left-to-right; experimental; PMID:15470161); UGT1A8, UDP-glucuronosyltransferase 1A8 (Q9HAW9; physiological direction left-to-right; experimental; PMID:15470161, PMID:18004212, PMID:20610558)
- Mus musculus (Mouse): Ugt1a9, UDP-glucuronosyltransferase 1A9 (Q62452; physiological direction left-to-right; by similarity); Ugt1a7, UDP-glucuronosyltransferase 1A7 (Q6ZQM8; physiological direction left-to-right; by similarity)
- Rattus norvegicus (Rat): Ugt1a7, UDP-glucuronosyltransferase 1A7 (Q64633; physiological direction left-to-right; by similarity); Ugt1a8, UDP-glucuronosyltransferase 1A8 (Q64634; physiological direction left-to-right; by similarity)

Literature: PMID:15470161
